Reaction: 2 H2O + 2 O2 + 7-Methylhypoxanthine <-> 2 H2O2 + 7-Methylurate (SABIO-RK)

Homo sapiens: xanthine oxidase (EC 1.17.3.2), XDH (P47989). Source: Xanthine oxidase from human liver: purification and characterization (PMID 3010873).
  7-Methylhypoxanthine + H2O + O2 => 7-Methylurate + H2O2; tissue liver; rate law Michaelis-Menten; pH 6.8, 37 °C; Vmax 6.5e-07 ± 3.333e-08 mol s^-1 g^-1, Km(7-Methylhypoxanthine) 0.00073 ± 9.5e-05 M